MNXR203282: reaction in the MetaNetX namespace

Reaction: S-adenosyl-L-homocysteine (MNXM1102167) + H(+) (MNXM1) + 4-methoxytyramine (MNXM37611) = S-adenosyl-L-methionine (MNXM1363767) + dopamine (MNXM205)
Mass and charge balanced.
Compounds:
- S-adenosyl-L-homocysteine (MNXM1102167; chebi:57856), C14H20N6O5S, charge 0, SMILES NC1=NC=NC2=C1N=CN2[C@@H]1O[C@H](CSCC[C@H]([NH3+])C(=O)[O-])[C@@H](O)[C@H]1O
- H(+) (MNXM1; mnx:PROTON), H, charge 1, SMILES [H+]
- 4-methoxytyramine (MNXM37611; chebi:192993), C9H14NO2, charge 1, SMILES COC1=C(O)C=C(CC[NH3+])C=C1
- S-adenosyl-L-methionine (MNXM1363767; chebi:59789), C15H23N6O5S, charge 1, SMILES C[S+](CC[C@H]([NH3+])C(=O)[O-])C[C@H]1O[C@@H](N2C=NC3=C2N=CN=C3N)[C@H](O)[C@@H]1O
- dopamine (MNXM205; chebi:59905), C8H12NO2, charge 1, SMILES [NH3+]CCC1=CC=C(O)C(O)=C1

The same reaction in each source database:
- Rhea 81047: dopamine + S-adenosyl-L-methionine = 4-methoxytyramine + S-adenosyl-L-homocysteine + H(+)
